Organism: Homo sapiens
Category: Metabolite Pathway / Metabolic

Description
Silver sulfadiazine is a drug that is not metabolized by the human body as determined by current research and biotransformer analysis. Silver sulfadiazine passes through the liver and is then excreted from the body mainly through the kidney.

Proteins
Solute carrier organic anion transporter family member 1B1 (SLCO1B1, Q9Y6L6)

Compounds and other labels in the diagram
Liver; Silver sulfadiazine

References
PMID 29126136, PMID 10358072, PMID 10601278, PMID 10644574

Pathway: Silver sulfadiazine Drug Metabolism (SMP0130514, PW132182)